Organism: Escherichia coli K-12 MG1655
General function: plasma membrane

Gene Ontology
Function: plasma membrane

Protein: Uncharacterized lipoprotein YmbA (ymbA, b0952, UniProt P0AB10)